Receptor: GJB5
Organism: Homo sapiens
Protein name: Gap junction beta-5 protein

Ligands in cell-cell communication lists:
- Calcium: listed by MEBOCOST; metabolite channel
- GJB5 (Gap junction beta-5 protein): listed by NeuronChatDB; Gap junction protein
- Octanol: listed by MetaLinksDB; metabolite inhibition